# Mcam
Organism: Mus musculus
Protein name: Cell surface glycoprotein MUC18

Ligands in cell-cell communication lists:
- Wnt5a (Protein Wnt-5a): listed by Cain 2020, CellChatDB v2, ConnectomeDB2025, LIANA mouse consensus, OmniPath ligrecextra, Skelly 2018; ncWNT signalling; secreted signaling; inferred from the human pair; PMID 24335906
- Ntn1 (Netrin-1): listed by CellTalkDB, ConnectomeDB2025, LIANA mouse consensus; inferred from the human pair; PMID 25656845
- Lgals3 (Galectin-3): listed by ConnectomeDB2025, LIANA mouse consensus; inferred from the human pair; PMID 28364041
- Mcam (Cell surface glycoprotein MUC18): listed by Baccin 2020, ConnectomeDB2025; inferred from the human pair; membrane ligand; curators' verdict: correct; PMID 17982057
- Angptl2 (Angiopoietin-related protein 2): listed by ConnectomeDB2025; PMID 33747748
- S100a8 (Protein S100-A8): listed by ConnectomeDB2025; inferred from the human pair; PMID 27151304
- S100a9 (Protein S100-A9): listed by ConnectomeDB2025; inferred from the human pair; PMID 27151304